MNXR110233: (+)-cis-isopulegone:NADP+ oxidoreductase

Reaction: (6R)-isopiperitenone + H(+) + NADPH = (2R,5R)-isopulegone + NADP(+)
Mass and charge balanced.
EC numbers: 1.3.1.82 ((-)-isopiperitenone reductase)

The same reaction in each source database:
- KEGG R06417 ((+)-cis-isopulegone:NADP+ oxidoreductase): (-)-Isopiperitenone + NADPH + H+ <=> (+)-cis-Isopulegone + NADP+
- MetaCyc RXN-5161: (+)-cis-isopulegone + NADP+ <= (-)-isopiperitenone + NADPH + H+
- Rhea 25649: (2R,5R)-isopulegone + NADP(+) = (6R)-isopiperitenone + NADPH + H(+)
- ModelSEED rxn39714 ((+)-cis-isopulegone:NADP+ oxidoreductase): NADPH + H+ + (-)-Isopiperitenone = NADP + (+)-cis-Isopulegone
